A KEGG ortholog group

## Pathways
Viral replication (map03240)

## Functional classification
KEGG Orthology (KO) > Brite Hierarchies > Protein families: metabolism > Peptidases and inhibitors
KEGG Orthology (KO) > Brite Hierarchies > Viral protein families > Viral proteins
Enzymes > 3. Hydrolases > 3.4  Acting on peptide bonds (peptidases) > 3.4.22  Cysteine endopeptidases > 3.4.22.66  calicivirin
Peptidases and inhibitors > Cysteine peptidases > Family C37
Viral proteins > +ssRNA viruses > Norovirus

This ortholog is Norovirus 3C-like protease.
KEGG ortholog K25325
Symbol: NS6
EC: 3.4.22.66

## References
Takahashi D et al. Structural and dynamics characterization of norovirus protease. Protein Sci 22:347-57 (2013) PMID:23319456
